SCF E3 ubiquitin ligase complex, FBXW9 variant
Organism: Homo sapiens
Complex Portal accession: CPX-7785
Also called: SCF E3 ubiquitin ligase complex, FBXW9 variant; SCF-FBXW9 complex; CRL1-FBXW9 complex
Assembly: Heterotetramer

E3 ubiquitin ligase which catalyzes the transfer of ubiquitin from an E2 enzyme to a substrate bound to a substrate receptor by promoting the formation of an isopeptide bond between the Ub carboxy-terminus and specific lysine side chains on the substrate.

Properties: The cullin protein (CUL1) acts as an assembly factor that provides a scaffold for assembly of a RING box-domain protein (RBX1), the adaptor protein (SKP1) and a substrate receptor. CUL1 consists of an N-terminal helical region that adopts a long stalk-like structure and binds the SKP1-F box protein, and a C-terminal globular domain that binds RBX1. CUL1 binds the SKP1-F box protein complex through the N-terminal portion of its first cullin repeat interacting with both SKP1 and the F-box motif

Gene Ontology: SCF ubiquitin ligase complex (GO:0019005); SCF-dependent proteasomal ubiquitin-dependent protein catabolic process (GO:0031146); ubiquitin binding (GO:0043130); ubiquitin protein ligase activity (GO:0061630)

Components:
RBX1 (E3 ubiquitin-protein ligase RBX1, UniProt P62877), 1 copy
SKP1 (S-phase kinase-associated protein 1, UniProt P63208), 1 copy
CUL1 (Cullin-1, UniProt Q13616), 1 copy
FBXW9 (F-box/WD repeat-containing protein 9, UniProt Q5XUX1), 1 copy

PDB structures: 1LDJ
Evidence: biological system reconstruction evidence based on inference from background scientific knowledge used in manual assertion (ECO:0005547)
References: PMID 15520277